Possible Homo sapiens genes, matched automatically to the figure's text: CA3, LAT, PIR

Caption: DEGs belonging to the gap junction signaling pathway in the hippocampus (magenta) and frontal cortex (red) of OXYS rats at PND3 and PND10.
Paper: Postnatal Maturation of the Blood–Brain Barrier in Senescence-Accelerated OXYS Rats, Which Are Prone to an Alzheimer’s Disease-like Pathology. Ekaterina Rudnitskaya, et al. Int J Mol Sci. 2023 Nov;24(21). PMC10648128, F5
Pathway figure: DEGs belonging to the gap junction signaling pathway in the hippocampus (magenta) and frontal cortex (red) of OXYS rats at PND3 and PND10
